Text mining of the figure suggests these Homo sapiens genes: HRAS, BAD, BCL2, EGFR, GRB2, YWHAB, RAF1, RASGRP1

Caption: The representation of the RAS–RAF–MEK–ERK pathway in the Atlas of Cancer Signalling Networks: (A) The RAS–RAF–MEK–ERK part of the Adaptive Immunity, the Innate Immunity and the Cancer-Associated Fibroblasts maps; (B) RAF1 from the Apoptosis module of the Regulated Cell Death map; (C) the MAPK part of the Cell Survival map; (D) the RAS–RAF–MEK–ERK part of the EMT and Senescence map.
Paper: Reusability and composability in process description maps: RAS–RAF–MEK–ERK signalling. Alexander Mazein, et al. Brief Bioinform. 2021 Sep;22(5):bbab103. PMC8425390, F1
Pathway figure: Reusability and composability in process description maps: RAS–RAF–MEK–ERK signalling
